Protein complexes predicted from mass spectrometry experiments, hu.MAP 3.0, confidence level 6 of 6 (1 is the highest)
Organism: Homo sapiens

Complex 13122.1: EIF4E1B, EIF4G3, EIF4EBP3, EIF4E, EIF4A1, EIF4EBP1, EIF4EBP2, EIF4A2, EIF4ENIF1, ANGEL1
Complex 13123.1: CACNG3, CD8B, SORT1
Complex 13124.1: FHIT, ARHGAP19, PIWIL4, PIWIL1, TDRKH
Complex 13125.1: ERI3, MT2A, MT1A, MT1E, MT1F, MT1M
Complex 13126.1: ANKRD33B, HPCAL1, MVD, NCALD, MAP3K9, HPCA, MAP3K10, SSX1, TP53I3, MAP3K21, DTX2, MGLL
Complex 13127.1: GIPC1, APPL2, GIPC3, GIPC2, MS4A10, DOCK9, SH3BP4, APPL1
Complex 13128.1: VWA5A, SH2B2, IRF6, PRPSAP2, NMT2, JRK, PRPS2, PRPS1L1, PRPS1, LIPE, KLF5, PRPSAP1, ELF2, SRGAP1, ACSS2, GMIP, IVNS1ABP
Complex 13129.1: MMP3, MMP10, LMAN1, MMEL1, TIGD7
Complex 13130.1: CASTOR2, SESN2, CASTOR1, SEH1L, WDR24, MIOS, PLAAT4
Complex 13131.1: IRF3, GLMN, FEM1C, ZSWIM6, ZSWIM5
Complex 13132.1: PABPN1L, PMPCB, NPPB, SPINK2, GCHFR, DEFB1, PMPCA, MEI1, CGB2, KCNV2, NUDT8, UNKL
Complex 13133.1: ARL2, ARL3, WDR17, CFAP36, ARL2BP
Complex 13134.1: ATMIN, TOX4, SF1, MIX23, CAPN13, WDR82, PPP1R10, RSPH9, ZC3H4
Complex 13135.1: RAC2, CRKL, SOS1, RAPGEF1, DOCK1, PRAG1, DOCK3, AHI1, DOCK4, ELMO1, DOCK2, ELMO3, EDC3, ELMO2, DOCK5
Complex 13136.1: COCH, NRP2, VIT
Complex 13137.1: HACD1, GPR12, SLC67A2, SLC25A28, SLC2A9
Complex 13138.1: TOMM40, KLRF1
Complex 13139.1: GIPC1, APPL2, GIPC3, DOCK10, MS4A10, DOCK9, SH3BP4, APPL1
Complex 13140.1: KIF27, TSC1, TBC1D7
Complex 13141.1: GIPC1, APPL2, GIPC3, MS4A10, BICC1, SH3BP4, APPL1
Complex 13142.1: SH2D1B, SIRPA, ROR1, SIRPB1
Complex 13143.1: SPATA31D3, STEAP2, ZPLD1
Complex 13144.1: CAMLG, DNM1, ASPHD1, GRAMD4, SLC7A14, TBC1D15, PLSCR4
Complex 13145.1: MAP3K21, Q9BQ83
Complex 13146.1: VENTX, POTEI, ANXA11, ACTA2, ABRA, LRRC20, IL36R, COXFA4L2
Complex 13147.1: ZCCHC12, SLX4, PIAS4
Complex 13148.1: IL2RG, PLP1, RNFT1, SCAMP4, REEP6, PRRT1, GPR88
Complex 13149.1: PLCH1, C6orf141, E2F7, SMG5
Complex 13150.1: PANK2, PANK3, SLAIN2
Complex 13151.1: AKT2, FRG1, UBE2O
Complex 13152.1: SYCE2, WFDC8, CRLF3
Complex 13153.1: CCDC60, GABPB2, FAM204A, FAM32A
Complex 13154.1: GJB6, FUT8
Complex 13155.1: CIMIP4, SNCA, MAN2C1
Complex 13156.1: SH2B2, IRF6, SRGAP1, ACSS2, GMIP
Complex 13157.1: CRYBG2, LY6G5B, RBPMS
Complex 13158.1: BCLAF3, CD8A, ANKDD1A, TASOR2, SLF2, SMC5, EID3, SIMC1, NSMCE1, ESAM, ZNF597, NSMCE2, NSMCE3, SMC6, MPHOSPH8, SLF1, RAD18, NSMCE4A
Complex 13159.1: HOXC8, ANK3, MAPK8IP2, TTLL4, RAPGEF5, ACBD6, AHSP, MAPK8IP3, MAPK8IP1
Complex 13160.1: NBAS, SNAP23, GOSR2, STX16, BET1, STX7, YKT6, STX6, STX10, VAMP4, STX11, VAMP5, GOSR1, SNAP29, IL32, NSF, VAMP7, PTTG1IP, NAPA, STXBP1, VAMP2, STX4, BNIP1, STX5, STX3, STXBP2, VAMP3, STX1A, CLEC12A, SNAP47, STXBP5, RINT1, STX12, STX19, STXBP6, SCFD2, SCFD1, VTI1A, NAPG, VAMP8, NAPB, VPS45, BET1L, USE1, STX18, VTI1B, C19orf25, STX8, STXBP5L
Complex 13161.1: BAG4, PIM1, DDX6, CRKL, SOS1, PNRC1, RAPGEF1, EDC4, PATL1, PRAG1, DCP2, DCP1B, PPP1R35, EDC3, DCP1A, PNRC2, MARF1
